DENND6B (Homo sapiens): relations recorded in Comparative Toxicogenomics Database

DENND6B is affected by 2-methylcholine [PMID 21179406]; Aflatoxin B2 alpha [PMID 30157460]; acrylamide [PMID 32763439]; aristolochic acid A [PMID 33212167]; bis(2-ethylhexyl) phthalate [PMID 31163220]; calcitriol [PMID 16002434]; cisplatin [PMID 27392435]; doxorubicin [PMID 29803840]; erlotinib hydrochloride [PMID 27720938]; palbociclib [PMID 22869556]; sunitinib [PMID 31533062]; temozolomide [PMID 31758290]; valproic acid [PMID 29154799].